Caption: Adult neurogenesis in physiological state and mechanisms of cell cycle reentry of post-mitotic neurons in AD. This fig depicts the flowchart describing neurogenic process and the cell cycle reentry of post-mitotic neurons in association with Wnt signaling in healthy and AD conditions. In the normal brain, expression of CDK4 maintains the post-mitotic neurons at the G0 cell cycle phase whereas in the pathogenic process of AD the elevated expression of cyclin D, Cyclin B, and PCNA and downregulation of CDK4 results in the cell cycle reentry of post-mitotic neurons resulting in reactive neuroblastosis through the activation of Wnt signaling. Further, the activation of p53 in neurons can lead to apoptosis accounting for neurodegeneration in AD.
Paper: Resveratrol Mediated Regulation of Hippocampal Neuroregenerative Plasticity via SIRT1 Pathway in Synergy with Wnt Signaling: Neurotherapeutic Implications to Mitigate Memory Loss in Alzheimer’s Disease. Kumar Surya, et al. J Alzheimers Dis. 2023;94(Suppl 1):S125-S140. PMC10473144, F1
Pathway figure: Resveratrol Mediated Regulation of Hippocampal Neuroregenerative Plasticity via SIRT1 Pathway in Synergy with Wnt Signaling: Neurotherapeutic Implications to Mitigate Memory Loss in Alzheimer’s Disease
